Inosine-guanosine kinase (gsk, b0477, UniProt P0AEW6)

Organism: Escherichia coli K-12 MG1655
EC: 2.7.1.73
General function: Involved in phosphotransferase activity, alcohol group as acceptor
Specific function: ATP + inosine = ADP + IMP

Metabolites
Adenosine triphosphate; ADP; Guanosine; Guanosine monophosphate; Hydrogen ion; Inosine; Inosinic acid

References
PMID 9278503, PMID 7721718, PMID 16738553, PMID 2051480, PMID 7665468